alpha-Muricholate (cpd17763) in ModelSEED biochemistry

formula C24H39O5, charge -1; SMILES C[C@H](CCC(=O)[O-])[C@H]1CC[C@H]2[C@@H]3[C@H](O)[C@@H](O)[C@@H]4C[C@H](O)CC[C@]4(C)[C@H]3CC[C@]12C; InChIKey DKPMWHFRUGMUKF-GDYCBZMLSA-M

Synonyms: (3alpha,5beta,6beta,7alpha)-3,6,7-trihydroxycholan-24-oate; 3alpha,6beta,7alpha-Trihydroxy-5beta-cholan-24-oic acid; 3alpha,6beta,7alpha-trihydroxy-5beta-cholan-24-oate; 3alpha,6beta,7alpha-trihydroxy-5beta-cholan-24-oic acid; 5beta-Cholanic acid-3alpha,6beta,7alpha-triol; 5beta-cholanic acid-3alpha,6beta,7alpha-triol; alpha-Muricholic acid; alpha-muricholic acid

KEGG C17647; MetaCyc CPD-16585; ChEBI 134116

Formed in:
- O2 + Chenodiol + reduced [NADPH--hemoprotein reductase] <=> H2O + H+ + alpha-Muricholate + oxidized [NADPH--hemoprotein reductase] (rxn53151)
Consumed in:
- 3-phosphoadenylylsulfate + alpha-Muricholate <=> Adenosine 3-5-bisphosphate + H+ + alpha-muricholate 7-sulfate (rxn56348)